Caption: Schematic diagram showing the major routes of nitric oxide (NO) biosynthesis. NO synthesis occurs through (I) reductive mechanism or (II) oxidative mechanism. (I) NO reductive mechanism mostly occurs in plasma membrane, chloroplasts, apoplast, peroxisomes, cytoplasm, and mitochondria through reduction of nitrate (NO3−) or nitrite (NO2−) by nitrate reductase (NR). NO production through nitrate substrate is reduced by cytosolic nitrate reductase (cNR) and plasma membrane-bound nitrate reductase (PMNR), whereas NO production through nitrite substrate is reduced by plasma membrane-bound nitrite: NO reductase (PM-NiNOR), mitochondrial electron transfer chain-dependent enzymatic nitrite: NO reductase (Mt-NiNOR), XOR. In an acidic environment, nitrite produces NO through several reversible reactions. Polyamines induce NO production through reductive and oxidative mechanisms. (II) The oxidation of L-Arg takes place in chloroplasts and leaf peroxisomes. In chloroplasts, the oxidation of L-Arg requires nicotinamide adenine dinucleotide phosphate (NADPH) and calcium ions (Ca2+), whereas in leaf peroxisomes, the oxidation of L-Arg requires flavin mononucleotide (FMN), flavin adenine dinucleotide (FAD), calmodulin, and Ca2+. Hydroxylamine acts as a substrate in the oxidative mechanism; however, its pathway in NO production remains unclear. NOS, NO synthase.
Paper: Plant Nitric Oxide Signaling under Drought Stress. Su-Ee Lau, et al. Plants (Basel). 2021 Feb;10(2):360. PMC7917642, F1
Pathway figure: Schematic diagram showing the major routes of nitric oxide (NO) biosynthesis
